MNXR173476: 1,4-alpha-D-glucan:1,6-alpha-D-glucan 6-alpha-D-glucosyltransferase

Reaction: Amylose = Dextran
Not balanced or not checked.
Compounds:
- Amylose (MNXM727744; seedM:cpd11735), C6H10O5*2, charge 0, SMILES [*]O[C@H]1O[C@H](CO)[C@@H]([*])[C@H](O)[C@H]1O
- Dextran (MNXM733420; seedM:cpd11658)
EC numbers: 2.4.1.2 (dextrin dextranase)

The same reaction in each source database:
- ModelSEED rxn15593 (1,4-alpha-D-glucan:1,6-alpha-D-glucan 6-alpha-D-glucosyltransferase; R06184): Amylose = Dextran
